Automatic matches of the figure's words to Homo sapiens gene names (unchecked): HBD, DCPS, BNIP3L

Caption: Model for the role of Hsl1 and Hsl7 in linking septin ring assembly to activation of Cdc28-Clb complexes. See Discussion for details. The catalytic domain (KIN), Hsl7-binding domain (HDB), and postulated septin-binding domain (SBD) of Hsl1 are indicated.
Paper: Hsl7 Localizes to a Septin Ring and Serves as an Adapter in a Regulatory Pathway That Relieves Tyrosine Phosphorylation  of Cdc28 Protein Kinase in Saccharomyces cerevisiae. Mark J. Shulewitz, et al. Mol Cell Biol. 1999 Oct;19(10):7123-7137. PMC84706, F8
Pathway figure: Model for the role of Hsl1 and Hsl7 in linking septin ring assembly to activation of Cdc28-Clb complexes
